(3R)-hydroxy-(21Z,24Z,27Z,30Z)-hexatriacontatetraenoyl-CoA (cpd40726) in ModelSEED biochemistry

formula C57H94N7O18P3S, charge -4; SMILES CCCCC/C=C\C/C=C\C/C=C\C/C=C\CCCCCCCCCCCCCCCCC[C@@H](O)CC(=O)SCCNC(=O)CCNC(=O)[C@H](O)C(C)(C)COP(=O)([O-])OP(=O)([O-])OC[C@H]1O[C@@H](n2cnc3c(N)ncnc32)[C@H](O)[C@@H]1OP(=O)([O-])[O-]; InChIKey MIEDBYSONFBPDU-CJBYYQFHSA-J

Synonyms: (3R,21Z,24Z,27Z,30Z)-3-hydroxyhexatriacontatetraenoyl-coenzyme A(4-); (R)-3-OH-C36:4(omega-6)-CoA(4-); (R)-3-hydroxy-(21Z,24Z,27Z,30Z)-hexatriacontatetraenoyl-CoA(4-); (R)-3-hydroxy-(21Z,24Z,27Z,30Z)-hexatriacontatetraenoyl-coenzyme A(4-); 3'-phosphonatoadenosine 5'-{3-[(3R)-3-hydroxy-4-({3-[(2-{[(3R,21Z,24Z,27Z,30Z)-3-hydroxyhexatriaconta-21,24,27,30-tetraenoyl]sulfanyl}ethyl)amino]-3-oxopropyl}amino)-2,2-dimethyl-4-oxobutyl] diphosphate}; D-3-hydroxy-(21Z,24Z,27Z,30Z)-hexatriacontatetraenoyl-CoA(4-)

ChEBI 76437

Formed in:
- NADPH + H+ + 3-oxo-(21Z,24Z,27Z,30Z)-hexatriacontatetraenoyl-CoA <=> NADP + (3R)-hydroxy-(21Z,24Z,27Z,30Z)-hexatriacontatetraenoyl-CoA (rxn50980)
Consumed in:
- (3R)-hydroxy-(21Z,24Z,27Z,30Z)-hexatriacontatetraenoyl-CoA <=> H2O + (2E,21Z,24Z,27Z,30Z)-hexatriacontapentaenoyl-CoA (rxn50981)